Candidate Homo sapiens genes, from OCR of the figure and alias matching: MAK, NEAT1, SOX9, SULF1, HMGA1, DNMT1, KRAS

Caption: LncRNA-NEAT1 in cancer. (By Figdraw.) The interactions among non - coding RNAs (such as lncRNA and miRNA) and their related signaling pathways in different types of cancers, including non - small - cell lung cancer, hepatocellular carcinoma and colorectal cancer. Specifically, it details the key miRNAs, lncRNAs, their regulated target genes and signaling pathways in each type of cancer, which is helpful for understanding the molecular mechanisms of these cancers
Paper: Mechanism of action of lncRNA-NEAT1 in immune diseases. Ruo-Xuan Zhang, et al. Front Genet. 2025;16(NA). PMC11919857, F5
Pathway figure: LncRNA-NEAT1 in cancer
